11-Demethylbrucine <=> Brucine
KEGG reaction R13341

Equation:
11-Demethylbrucine <=> Brucine

Compounds:
Brucine (C09084, C23H26N2O4)
11-Demethylbrucine (C22931, C22H24N2O4)

Substrate-product pairs:
Brucine / 11-Demethylbrucine (RC00392)

Pathways:
Indole alkaloid biosynthesis (map00901)
Metabolic pathways (map01100)
Biosynthesis of secondary metabolites (map01110)

Orthologs:
hydroxystrychnine O-methyltransferase (OMT, K27787)

Comment:
unclear reaction
methyltransferase

References:
Hong B et al. Biosynthesis of strychnine. Nature 607:617-622 (2022) PMID:35794473
